Organism: Shewanella sp. (strain MR-4)

Sub-pathway: 5-amino-1-(5-phospho-D-ribosyl)imidazole-4-carboxamide from 5-amino-1-(5-phospho-D-ribosyl)imidazole-4-carboxylate
Step 1 of 2: Phosphoribosylaminoimidazole-succinocarboxamide synthase, gene purC (Shewmr4_3447), UniProt Q0HEK4, EC 6.3.2.6
  5-amino-1-(5-phospho-D-ribosyl)imidazole-4-carboxylate + L-aspartate + ATP = (2S)-2-[5-amino-1-(5-phospho-beta-D-ribosyl)imidazole-4-carboxamido]succinate + ADP + phosphate + 2 H(+) [RHEA:22628]
  Evidence for the pathway: by sequence model

Sub-pathway: N(2)-formyl-N(1)-(5-phospho-D-ribosyl)glycinamide from N(1)-(5-phospho-D-ribosyl)glycinamide (formate route)
Step 1 of 1: Formate-dependent phosphoribosylglycinamide formyltransferase, gene purT (Shewmr4_3020), UniProt Q0HFS6, EC 6.3.1.21
  N(1)-(5-phospho-beta-D-ribosyl)glycinamide + formate + ATP => N(2)-formyl-N(1)-(5-phospho-beta-D-ribosyl)glycinamide + ADP + phosphate + H(+) [RHEA:24829]
  Function: Involved in the de novo purine biosynthesis. Catalyzes the transfer of formate to 5-phospho-ribosyl-glycinamide (GAR), producing 5-phospho-ribosyl-N-formylglycinamide (FGAR). Formate is provided by PurU via hydrolysis of 10-formyl-tetrahydrofolate.
  Evidence for the pathway: by sequence model

Sub-pathway: 5-amino-1-(5-phospho-D-ribosyl)imidazole from N(2)-formyl-N(1)-(5-phospho-D-ribosyl)glycinamide
Step 1 of 2: Phosphoribosylformylglycinamidine synthase, gene purL (Shewmr4_1238), UniProt Q0HKU9, EC 6.3.5.3
  N(2)-formyl-N(1)-(5-phospho-beta-D-ribosyl)glycinamide + L-glutamine + ATP + H2O = 2-formamido-N(1)-(5-O-phospho-beta-D-ribosyl)acetamidine + L-glutamate + ADP + phosphate + H(+) [RHEA:17129]
  Location: Cytoplasm
  Function: Phosphoribosylformylglycinamidine synthase involved in the purines biosynthetic pathway. Catalyzes the ATP-dependent conversion of formylglycinamide ribonucleotide (FGAR) and glutamine to yield formylglycinamidine ribonucleotide (FGAM) and glutamate.
  Evidence for the pathway: by sequence model
Step 2 of 2: Phosphoribosylformylglycinamidine cyclo-ligase, gene purM (Shewmr4_2380), UniProt Q0HHL6, EC 6.3.3.1
  2-formamido-N(1)-(5-O-phospho-beta-D-ribosyl)acetamidine + ATP = 5-amino-1-(5-phospho-beta-D-ribosyl)imidazole + ADP + phosphate + H(+) [RHEA:23032]
  Location: Cytoplasm
  Evidence for the pathway: by sequence model

Pathway: IMP biosynthesis via de novo pathway (purine metabolism) in Shewanella sp. (strain MR-4).
